Pathway figure: Oridonin prevents oxidative stress‐induced endothelial injury via promoting Nrf‐2 pathway in ischaemic stroke
Paper: Oridonin prevents oxidative stress‐induced endothelial injury via promoting Nrf‐2 pathway in ischaemic stroke. Lei Li, et al. J Cell Mol Med. 2021 Oct;25(20):9753-9766. PMC8505855, F7

Caption: Mechanism diagram of oridonin‐mediated neuroprotective effects in ischaemic stroke. Oridonin activates the AKT/GSK3β/Fyn/Nrf‐2 signalling pathway and protects against oxidative stress injury in endothelial cells. Consequently, oridonin improves BBB integrity, ameliorates neuroinflammation and plays neuroprotection in ischaemic stroke
